Pathway: N(7)-methylguanine-tRNA biosynthesis
Organism: Erythrobacter litoralis (strain HTCC2594)

Class: tRNA modification

Member: tRNA (guanine-N(7)-)-methyltransferase, gene trmB (ELI_14220), UniProt Q2N5V5, EC 2.1.1.33
  guanosine(46) in tRNA + S-adenosyl-L-methionine = N(7)-methylguanosine(46) in tRNA + S-adenosyl-L-homocysteine [RHEA:42708]
  Evidence for the pathway: by sequence model
